932 (SBML model, repository marinaEM/Hipathia_IFN1_Renin-Angiotensin_analysis) (part 1 of 2)

Organism: Homo sapiens


Species
- ACE2:AGTR1_complex: symbol csa4; levels 0-1; hgnc 336; refseq NM_000685; hgnc AGTR1; UniProt P30556 AGTR1; Ensembl ENSG00000144891; GeneID 185; Ensembl ENSG00000130234; EC 3.4.17.23
- MAS1:AGTR1_complex: symbol csa9; levels 0-1; hgnc 336; refseq NM_000685; hgnc AGTR1; UniProt P30556 AGTR1; Ensembl ENSG00000144891; GeneID 185; refseq NM_002377; Ensembl ENSG00000130368
- ACE2-Spike_space_complex_complex: symbol csa5; levels 0-1; Ensembl ENSG00000130234; EC 3.4.17.23; EC 3.4.17.-; hgnc 13557; UniProt Q9BYF1 ACE2; GeneID 59272; refseq NM_001371415; hgnc ACE2
- _space_Diabetes_space_mellitus,_space_type_space_II_phenotype: symbol sa203; levels 0-1; fixed
- MME_cell_active: symbol sa194; levels 0-1; Ensembl ENSG00000196549; GeneID 4311; EC 3.4.24.11; hgnc MME; refseq NM_000902; UniProt P08473 MME; hgnc 7154
- ACE_cell: symbol sa29; levels 0-1; hgnc 2707; UniProt P12821 ACE; EC 3.4.15.1; GeneID 1636; hgnc ACE; refseq NM_000789; EC 3.2.1.-; Ensembl ENSG00000159640
- MME_cell: symbol sa39; levels 0-1; fixed; Ensembl ENSG00000196549; GeneID 4311; EC 3.4.24.11; hgnc MME; refseq NM_000902; UniProt P08473 MME; hgnc 7154
- angiotensin_space_II_simple_molecule_human_space_host: symbol sa95; levels 0-1; CHEBI:48432
- KLK1: symbol sa144; levels 0-1; fixed; hgnc 6357; EC 3.4.21.35; refseq NM_002257; UniProt P06870 KLK1; GeneID 3816; hgnc KLK1; Ensembl ENSG00000167748
- cognition_phenotype: symbol sa197; levels 0-1
- TMPRSS2: symbol sa40; levels 0-1; hgnc 11876; hgnc TMPRSS2; UniProt O15393 TMPRSS2; GeneID 7113; EC 3.4.21.-; Ensembl ENSG00000184012; refseq NM_001135099
- estradiol_simple_molecule: symbol sa169; levels 0-1; fixed; CHEBI:16469
- angiotensin_space_1-9_simple_molecule: symbol sa22; levels 0-1; CHEBI:80128
- sex,_space_male_phenotype: symbol sa44; levels 0-1; fixed
- AGTR1_cell: symbol sa26; levels 0-1; fixed; hgnc 336; refseq NM_000685; hgnc AGTR1; UniProt P30556 AGTR1; Ensembl ENSG00000144891; GeneID 185
- oxidative_space_stress_phenotype: symbol sa157; levels 0-1; GO:0006979
- ACE2_cell_active: symbol sa98; levels 0-1; Ensembl ENSG00000130234; EC 3.4.17.23; EC 3.4.17.-; hgnc 13557; UniProt Q9BYF1 ACE2; GeneID 59272; refseq NM_001371415; hgnc ACE2
- angiotensin_space_III_simple_molecule: symbol sa62; levels 0-1; CHEBI:89666
- CMA1: symbol sa122; levels 0-1; fixed; hgnc 2097; GeneID 1215; hgnc CMA1; Ensembl ENSG00000092009; refseq NM_001836; UniProt P23946 CMA1; EC 3.4.21.39
- Losartan_drug: symbol sa69; levels 0-1; fixed; CHEBI:6541
- androgen_simple_molecule: symbol sa132; levels 0-1; fixed; CHEBI:50113
- angiotensin_space_1-7_simple_molecule_human_space_host: symbol sa96; levels 0-1; CHEBI:55438
- pulmonary_space_edema_phenotype: symbol sa208; levels 0-1
- ANPEP_space_: symbol sa65; levels 0-1; fixed; GeneID 290; hgnc 500; hgnc ANPEP; refseq NM_001150; UniProt P15144 ANPEP; Ensembl ENSG00000166825; EC 3.4.11.2
- AGTR2_cell_active: symbol sa25; levels 0-1; Ensembl ENSG00000180772; hgnc AGTR2; hgnc 338; refseq NM_000686; UniProt P50052 AGTR2; GeneID 186
- angiotensin_space_3-7_simple_molecule: symbol sa160; levels 0-1
- AGT: symbol sa34; levels 0-1; UniProt P01019 AGT; hgnc AGT; Ensembl ENSG00000135744; hgnc 333; GeneID 183; refseq NM_000029
- CGP42112A_drug: symbol sa70; levels 0-1; fixed; CHEBI:147302
- ACE_cell_active: symbol sa100; levels 0-1; hgnc 2707; UniProt P12821 ACE; EC 3.4.15.1; GeneID 1636; hgnc ACE; refseq NM_000789; EC 3.2.1.-; Ensembl ENSG00000159640
- THOP1: symbol sa48; levels 0-1; fixed; GeneID 7064; hgnc THOP1; Ensembl ENSG00000172009; UniProt P52888 THOP1; hgnc 11793; EC 3.4.24.15; refseq NM_003249
- AGTR1_cell_active: symbol sa140; levels 0-1; hgnc 336; refseq NM_000685; hgnc AGTR1; UniProt P30556 AGTR1; Ensembl ENSG00000144891; GeneID 185
- CTSG: symbol sa137; levels 0-1; fixed; GeneID 1511; UniProt P08311 CTSG; EC 3.4.21.20; hgnc 2532; hgnc CTSG; refseq NM_001911; Ensembl ENSG00000100448
- neurodegeneration_phenotype: symbol sa190; levels 0-1
- ACE2_cell: symbol sa30; levels 0-1; Ensembl ENSG00000130234; EC 3.4.17.23; EC 3.4.17.-; hgnc 13557; UniProt Q9BYF1 ACE2; GeneID 59272; refseq NM_001371415; hgnc ACE2
- ABO_space_blood_space_group_space_system_phenotype: symbol sa192; levels 0-1; fixed
- LNPEP_cell: symbol sa152; levels 0-1; fixed; EC 3.4.11.3; refseq NM_005575; Ensembl ENSG00000113441; hgnc 6656; hgnc LNPEP; GeneID 4012; UniProt Q9UIQ6 LNPEP
- thrombosis_phenotype: symbol sa172; levels 0-1
- angiotensin_space_1-5_simple_molecule: symbol sa32; levels 0-1; CHEBI:80129
- PREP: symbol sa120; levels 0-1; fixed; hgnc 9358; hgnc PREP; GeneID 5550; refseq NM_002726; Ensembl ENSG00000085377; UniProt P48147 PREP; EC 3.4.21.26
- inflammatory_space_response_phenotype: symbol sa61; levels 0-1; GO:0006954
- QGC001_drug: symbol sa161; levels 0-1; fixed
- SARS-CoV-2_space_infection_phenotype: symbol sa165; levels 0-1; fixed
- REN: symbol sa71; levels 0-1; hgnc REN; UniProt P00797 REN; hgnc 9958; Ensembl ENSG00000143839; GeneID 5972; refseq NM_000537; EC 3.4.23.15
- MRGPRD_cell_active: symbol sa50; levels 0-1; refseq NM_198923; GeneID 116512; hgnc MRGPRD; UniProt Q8TDS7 MRGPRD; hgnc 29626; Ensembl ENSG00000172938
- alamandine_simple_molecule: symbol sa49; levels 0-1; PubChem 44192273
- Calcitriol_simple_molecule_cell: symbol sa201; levels 0-1; fixed; CHEBI:17823
- S: symbol sa38; levels 0-1; fixed; UniProt P0DTC2 S; GeneID 1489668; UniProt P59594 S; GeneID 43740568; hgnc S
- ACE2,_space_soluble: symbol sa73; levels 0-1; Ensembl ENSG00000130234; EC 3.4.17.23; EC 3.4.17.-; hgnc 13557; UniProt Q9BYF1 ACE2; GeneID 59272; refseq NM_001371415; hgnc ACE2
- ADAM17: symbol sa43; levels 0-1; fixed; Ensembl ENSG00000151694; GeneID 6868; refseq NM_001382777; EC 3.4.24.86; hgnc 195; UniProt P78536 ADAM17; hgnc ADAM17
- MAS1_cell_active: symbol sa27; levels 0-1; refseq NM_002377; Ensembl ENSG00000130368; hgnc 6899; GeneID 4142; hgnc MAS1; UniProt P04201 MAS1
- angiotensin_space_A_simple_molecule: symbol sa51; levels 0-1; PubChem 91691124; KEGG C20970
- aging_phenotype: symbol sa54; levels 0-1; fixed; GO:0007568
- angiotensin_space_I_simple_molecule: symbol sa21; levels 0-1; CHEBI:2718
- aldosterone_simple_molecule: symbol sa195; levels 0-1; CHEBI:27584
- angiotensin_space_1-7_simple_molecule_cell: symbol sa24; levels 0-1; CHEBI:55438
- angiotensin_space_II_simple_molecule_cell: symbol sa23; levels 0-1; CHEBI:48432
- viral_space_replication_space_cycle_phenotype: symbol sa166; levels 0-1
- ENPEP_cell_active: symbol sa64; levels 0-1; Ensembl ENSG00000138792; GeneID 2028; hgnc 3355; hgnc ENPEP; refseq NM_001379611; EC 3.4.11.7; UniProt Q07075 ENPEP
- MAS1_cell: symbol sa77; levels 0-1; refseq NM_002377; Ensembl ENSG00000130368; hgnc 6899; GeneID 4142; hgnc MAS1; UniProt P04201 MAS1
- Camostat_space_mesilate_drug: symbol sa45; levels 0-1; fixed; CHEBI:135632
- AR234960_drug: symbol sa159; levels 0-1; fixed; PubChem 146025955
- ACE2_gene: symbol sa168; levels 0-1; fixed; Ensembl ENSG00000130234; hgnc 13557; UniProt Q9BYF1 ACE2; GeneID 59272; refseq NM_001371415; hgnc ACE2
- angiotensin_space_1-12_simple_molecule: symbol sa121; levels 0-1; fixed
- AGTR2_cell: symbol sa79; levels 0-1; fixed; Ensembl ENSG00000180772; hgnc AGTR2; hgnc 338; refseq NM_000686; UniProt P50052 AGTR2; GeneID 186
- platelet_space_aggregation_phenotype: symbol sa209; levels 0-1; GO:0070527
- angiotensin_space_1-4_simple_molecule: symbol sa138; levels 0-1
- MRGPRD_cell: symbol sa94; levels 0-1; fixed; refseq NM_198923; GeneID 116512; hgnc MRGPRD; UniProt Q8TDS7 MRGPRD; hgnc 29626; Ensembl ENSG00000172938
- angiotensin_space_IV_simple_molecule: symbol sa63; levels 0-1; CHEBI:80127
- ethynylestradiol_simple_molecule: symbol sa134; levels 0-1; fixed; CHEBI:4903
- CTSD: symbol sa136; levels 0-1; fixed; refseq NM_001909; Ensembl ENSG00000117984; EC 3.4.23.5; UniProt P07339 CTSD; GeneID 1509; hgnc CTSD; hgnc 2529
- Calcitriol_simple_molecule_nucleus: symbol sa37; levels 0-1; fixed; CHEBI:17823
- Lisinopril_drug: symbol sa66; levels 0-1; fixed; CHEBI:43755
- hypertension_phenotype: symbol sa202; levels 0-1; fixed
- fibrosis_phenotype: symbol sa171; levels 0-1
- LNPEP_cell_active: symbol sa156; levels 0-1; EC 3.4.11.3; refseq NM_005575; Ensembl ENSG00000113441; hgnc 6656; hgnc LNPEP; GeneID 4012; UniProt Q9UIQ6 LNPEP
- ENPEP_cell: symbol sa162; levels 0-1; fixed; Ensembl ENSG00000138792; GeneID 2028; hgnc 3355; hgnc ENPEP; refseq NM_001379611; EC 3.4.11.7; UniProt Q07075 ENPEP
- vasoconstriction_phenotype: symbol sa56; levels 0-1
- PRCP: symbol sa47; levels 0-1; fixed; Ensembl ENSG00000137509; hgnc PRCP; EC 3.4.16.2; UniProt P42785 PRCP; hgnc 9344; GeneID 5547; refseq NM_005040

Logical rules
- ACE2:AGTR1_complex: level 1 if sa26 = 1 and sa23 = 0; otherwise 0
   inputs: AGTR1_cell (activates), angiotensin_space_II_simple_molecule_cell (inhibits)
   PMID 25225202
   Because AT1R seems to be essential for Ang-II–mediated ACE2 internalization, we also tested whether ACE2 and AT1R physically interact. Coimmunoprecipitation experiments confirmed this dimerization in control conditions (Figure 5B, second lane). However, Ang-II treatment decreased this interaction in a time-dependent manner [...]. PMID:25225202
- MAS1:AGTR1_complex: level 1 if sa140 = 1; otherwise 0
   inputs: AGTR1_cell_active (activates)
   PMID 15809376
   The G-protein-coupled receptor Mas, encoded by the Mas proto-oncogene, has been identified as an endogenous receptor for the heptapeptide angiotensin-(1-7); however, the receptor is also suggested to be involved in actions of angiotensin II. The study tested whether this could be mediated indirectly through an interaction with the angiotensin II type 1 receptor, AT1. In transfected mammalian cells, Mas was not activated by angiotensin II; however, AT1 receptor-mediated, angiotensin II-induced production of inositol phosphates and mobilization of intracellular Ca2+ was diminished by 50% after c
- ACE2-Spike_space_complex_complex: level 1 if sa30 = 1 and sa38 = 1 or sa38 = 1 and sa40 = 1 and sa45 = 0; otherwise 0
   inputs: ACE2_cell (activates), S (activates), Camostat_space_mesilate_drug (inhibits), TMPRSS2 (activates)
   PMID 32275855, PMID 32142651
   Recently, ACE2 was reported as an entry receptor for SARS-CoV-2. In this study, we present the crystal structure of the C-terminal domain of SARS-CoV-2 (SARS-CoV-2-CTD) spike (S) protein in complex with human ACE2 (hACE2), which reveals a hACE2-binding mode similar overall to that observed for SARS-CoV. PMID:32275855 SARS-CoV-2 can use TMPRSS2 for S protein priming and camostat mesylate, an inhibitor of TMPRSS2, blocks SARS-CoV-2 infection of lung cells. PMID:32142651
- MME_cell_active: level 1 if sa39 = 1 and sa44 = 1; otherwise 0
   inputs: MME_cell (activates), sex,_space_male_phenotype (activates)
   PMID 28174624
   In contrast, younger (younger than 55 years) men had significantly higher values of NEP (MME) serum activity than younger women. PMID:28174624
- ACE_cell: level 1 if sa169 = 1 and sa37 = 0; otherwise 0
   inputs: Calcitriol_simple_molecule_nucleus (inhibits), estradiol_simple_molecule (activates)
   PMID 26562171, PMID 28944831
   Addition of estradiol (E2) to HUVEC cells induces a concentration-dependent increase of ACE1 and ACE2 mRNA expression and ACE1, but not ACE2, protein levels. ACE1 and ACE2 enzymatic activities are also induced with E2. These effects were mediated through estrogen receptor alpha activation, since ER antagonists ICI 182780 and MPP completely abolishes the effect of E2. PMID:26562171 Calcitriol inhibits ACE and AT1R expression, and induces ACE2 expression in LPS-treated rat PMVECs. PMID:28944831
- angiotensin_space_II_simple_molecule_human_space_host: level 1 if sa165 = 1; otherwise 0
   inputs: SARS-CoV-2_space_infection_phenotype (activates)
   PMID 32048163
   The Angiotensin II level in the plasma sample from 2019-nCoV infected patients was markedly elevated and linearly associated to viral load and lung injury. PMID:32048163
- cognition_phenotype: level 1 if sa156 = 1 or sa140 = 0; otherwise 0
   inputs: LNPEP_cell_active (activates), AGTR1_cell_active (inhibits)
   PMID 10234025, PMID 30934934, PMID 32127770, PMID 25124854
   Application of an AT4 receptor agonist (Norleucinal) compensated for spatial memory deficits. PMID:10234025 The major effects of AT4R activation are thought to be in the brain where it can enhance learning and memory. PMID:30934934 Activation of AT1R by Ang II due to increased expression of ACE is known to play important role in vasoconstriction in the brain and impairs cognition. PMID:32127770 Genetic variants of AGTR1 (rs2638363, rs1492103, rs2675511) were independently associated with accelerated hippocampal volume loss over the four-year follow-up in the right but not left hemisphere in su
- TMPRSS2: level 1 if sa132 = 1; otherwise 0
   inputs: androgen_simple_molecule (activates)
   PMID 10485450
   The expression level of TMPRSS2 increased 6-fold in androgen stimulated LNCaP cells. PMID:10485450
- angiotensin_space_1-9_simple_molecule: level 1 if sa21 = 1 and sa30 = 1; otherwise 0
   inputs: angiotensin_space_I_simple_molecule (activates), ACE2_cell (activates)
   PMID 10969042
   Recombinant ACE2 hydrolyzes the carboxy terminal leucine from angiotensin I to generate angiotensin 1-9, which is converted to smaller angiotensin peptides by ACE in vitro and by cardiomyocytes in culture. PMID:10969042
- oxidative_space_stress_phenotype: level 1 if sa27 = 0 or sa140 = 1; otherwise 0
   inputs: MAS1_cell_active (inhibits), AGTR1_cell_active (activates)
   PMID 20581171, PMID 30404071, PMID 25666589
   ANG2 interaction with AT1R leads to vasoconstriction, cell growth, inflammation, fibrosis and oxidative stress. PMID:30404071 Co-incubation with losartan, an AT1R antagonist and Ang II, fully reversed the Ang II-induced oxidative stress in CATH.a cells, as the enhancement in NADPH oxidase activity and ROS generation was markedly attenuated. PMID:25666589
- ACE2_cell_active: level 1 if (sa54 = 1 or sa202 = 1) and sa30 = 1 or sa30 = 1 and sa44 = 1; otherwise 0
   inputs: ACE2_cell (activates), aging_phenotype (activates), hypertension_phenotype (activates), sex,_space_male_phenotype (activates)
   PMID 27965422, PMID 28174624, PMID 26010093, PMID 26171856
   In women, significantly higher ACE2 serum activity was observed in older women compared to younger women. PMID:28174624 Serum ACE2 activity was the lowest in the healthy group and significantly increased in hypertensive patients, and further increased when hypertension was accompanied by heart failure with reduced ejection fraction, representing progression of cardiovascular disease toward systolic dysfunction. PMID:27965422 Male rats showed higher cardiac ACE and ACE2 activity as well as hypertrophy compared to female rats. PMID:26171856 ACE and ACE2 activity were significantly higher in male
- angiotensin_space_III_simple_molecule: level 1 if sa23 = 1 and sa64 = 1; otherwise 0
   inputs: angiotensin_space_II_simple_molecule_cell (activates), ENPEP_cell_active (activates)
   PMID 8876246
   Mice received Ang II intracerebroventricularly in the presence or absence of the aminopeptidase A (APA) inhibitor, EC33 (3-amino-4-thio-butyl sulfonate) or of the aminopeptidase N (APN) inhibitor, EC27 (2-amino-pentan-1,5-dithiol). Ang II and Ang III levels were evaluated from hypothalamus homogenates by HPLC. EC33 increased the half-life of Ang II 2.6-fold and completely blocked the formation of Ang III, whereas EC27 increased the half-life of Ang III 2.3-fold. These results demonstrate that APA and APN are involved in vivo in the metabolism of brain Ang II and Ang III, respectively. PMID:887
- angiotensin_space_1-7_simple_molecule_human_space_host: level 1 if sa95 = 1 and sa73 = 1; otherwise 0
   inputs: angiotensin_space_II_simple_molecule_human_space_host (activates), ACE2,_space_soluble (activates)
   PMID 28512108
   Soluble ACE2 is the main enzyme converting Ang II into Ang-(1–7) in human cerebrospinal fluid. PMID:28512108
- pulmonary_space_edema_phenotype: level 1 if sa140 = 1; otherwise 0
   inputs: AGTR1_cell_active (activates)
   PMID 16007097
   AGTR1 inhibition rescues Sars-CoV-1 mediated pulmonary edema in Sars-CoV 1 infected mice. PMID:16007097
- AGTR2_cell_active: level 1 if (sa23 = 1 or sa51 = 1) and sa79 = 1 or sa79 = 1 and sa24 = 1 or sa79 = 1 and sa70 = 1 or sa79 = 1 and sa22 = 1; otherwise 0
   inputs: AGTR2_cell (activates), angiotensin_space_II_simple_molecule_cell (activates), angiotensin_space_A_simple_molecule (activates), angiotensin_space_1-7_simple_molecule_cell (activates), CGP42112A_drug (activates), angiotensin_space_1-9_simple_molecule (activates)
   PMID 17138938, PMID 17630322, PMID 15767466, PMID 25014541, PMID 30048754
   Angiotensin II (ANGII) signaling, mediated via angiotensin II receptor type 1 (AGTR1) or type 2 (AGTR2), controls tissue remodeling in fibrosis, but the relevance of AGTR2 remains elusive. PMID:17630322 Chronic activation of the myocardial renin angiotensin system (RAS) elevates the local level of angiotensin II (Ang II) thereby inducing pathological cardiac hypertrophy, which contributes to heart failure. The authors report a novel paracrine mechanism between cardiac fibroblasts (CF)s and cardiomyocytes whereby Ang II induces pathological cardiac hypertrophy. In cultured rat CFs, Ang II treat
- angiotensin_space_3-7_simple_molecule: level 1 if sa23 = 1 or sa24 = 1 or sa63 = 1; otherwise 0
   inputs: angiotensin_space_II_simple_molecule_cell (activates), angiotensin_space_1-7_simple_molecule_cell (activates), angiotensin_space_IV_simple_molecule (activates)
   PMID 30934934, PMID 30934934, PMID 30934934
   Ang-(3–7) is an angiotensin peptide that was shown to bind to AT4R, with lower affinity compared to Ang-IV, leading to important effects in the brain and kidney. Ang-(3–7) can be produced by cleavage of Ang-(1–7), Ang-II, or Ang-IV by aminopeptidases or carboxypeptidases. Administration of Ang (3–7) intracerebroventricularly (i. c. v.) significantly enhanced learning and behavioral activity in rats. Co-treatment withthe ARB, losartan, only affected learning ability, without altering the behavioral activity. This suggests that Ang (3–7) is an active peptide that exerts its effects through diffe
- AGT: level 1 if sa134 = 1; otherwise 0
   inputs: ethynylestradiol_simple_molecule (activates)
   PMID 8351287
   The effects of ethynylestradiol (EE) on liver AOG mRNA and plasma AOG has been tested in intact male and ovariectomized female rats, as well as in hypophysectomized male rats. EE stimulated both variables to a comparable extent and in a dose-dependent manner. However, its effect on plasma AOG was significantly higher in female than in male rats. PMID:8351287
- ACE_cell_active: level 1 if sa29 = 1 and sa54 = 0 and sa44 = 0 or sa29 = 1 and sa195 = 1 or sa29 = 1 and sa202 = 1 or sa29 = 1 and sa192 = 1 or sa29 = 1 and sa66 = 0; otherwise 0
   inputs: ACE_cell (activates), aging_phenotype (inhibits), sex,_space_male_phenotype (inhibits), aldosterone_simple_molecule (activates), hypertension_phenotype (activates), ABO_space_blood_space_group_space_system_phenotype (activates), Lisinopril_drug (inhibits)
   PMID 28174624, PMID 31165585, PMID 18403595, PMID 20066004, PMID 32343152, PMID 23937567
   Significantly lower APA and ACE serum activity were observed in older men compared to older women. Significantly lower ACE serum activity was detected in older men compared to younger men. PMID:28174624 Renal cortical ACE activity was significantly higher in female than in male WKY rats. ACE2 activity did not differ significantly in male and female WKY rats in the renal cortex. PMID:23547034 The aim of the study was to investigate whether aldosterone stimulation can modulate the intracellular RAS of immortalized human MCs by evaluating ANG-converting enzyme (ACE)/ANG II/ANG II receptor type 1